APE1 has dual roles in redox and DNA repair
Redox Regulation of DNA Repair: Implications for Human Health and Cancer Therapeutic Development. Meihua Luo, et al. Antioxid Redox Signal. 2010 Jun 1;12(11):1247-1269. PMC2864659, FIG. 6

APE1 has dual roles in redox and DNA repair. APE1 possesses two major functions: redox regulatory/signaling and DNA repair. Through its redox function, APE1 regulates gene expression by modifying the redox status of some transcription factors involved in variety of cancer processes. Small molecules that block APE1 redox function are shown in ovals. In addition to its redox function, APE1 plays a critical role in the BER DNA-repair pathway as an AP endonuclease, which processes the AP sites. Blocking AP sites by using methoxyamine (MX) or APE1 or both directly by using APE1-specific inhibitors such as CRT0044876 may decrease DNA repair and lead to tumor-cell death. [Adapted from Luo et al. ().]

Automatic matches of the figure's words to Homo sapiens gene names (unchecked): OGG1, HLF, TF, EGR1
